# ACOX2 (Peroxisomal acyl-coenzyme A oxidase 2, O02767), Oryctolagus cuniculus

Lipid metabolism enzyme curated in SwissLipids (SLP:000001293). Curated reactions: 1.

1. (25S)-3alpha,7alpha,12alpha-trihydroxy-5beta-cholestan-26-oyl-CoA + O2 => (24E)-3alpha,7alpha,12alpha-trihydroxy-5beta-cholest-24-en-26-oyl-CoA + H2O2 (RHEA:46729)